Curated chemical-gene interactions, Comparative Toxicogenomics Database (part 1 of 9)
Organism: Rattus norvegicus

The compound results in decreased expression of mRNA:
- Adcy2, Adrb2, Akt1, Akt2, Arrb2, Dbh, Drd1, Drd3, Grk6, Gsk3b, Htr1a, Pik3cg, Ptgs2, Slc6a4, Srd5a3, Tdo2, Tph1 (PMID 26186136)
- Bcl2, Cyp11a1, Cyp17a1, Gpx1, Hsd11b1, Hsd17b3, Hsd3b1, Inha, Insl3, Lhcgr, Nr5a1, Scarb1, Sod1, Star (PMID 37357847)
- Dio1, Thra, Thrb, Tshb (PMID 28167136)
- Fut2, Nxpe1, Wnt7b (PMID 39933604)

The compound results in increased expression of mRNA:
- Cyp2d4, Dusp1, Htr4, Nr4a1, Nr4a3, Pde4b, Th, Tph2 (PMID 26186136)
- Bcl2, Lhb, Sox9 (PMID 37357847)
- Trhr, Tshb (PMID 37487893)
- Oga (PMID 31332466)
- Zmiz2 (PMID 39933604)

The compound results in decreased expression of protein:
- Cyp17a1, Hsd3b1, Inha, Inhba, Nr5a1, Sod1 (PMID 37357847)
- Fshb, Lhb (PMID 31424294)

The compound results in increased phosphorylation of protein:
- Akt1, Akt2, Creb1 (PMID 37357847)
- Mapk1, Mapk3 (PMID 23458715)
- Pln, Ryr2 (PMID 25723814)

The compound results in decreased activity of protein:
- Cat (PMID 29940534)
- Hsd11b2 (PMID 36871355)
- Hsd3b1 (PMID 37357847)
- Oga (PMID 31332466)

The compound results in increased expression of protein:
- Bcl2, Lhb (PMID 37357847)
- Dnm1l (PMID 31344369)

The compound results in increased acetylation of protein:
- Akt1, Creb1 (PMID 31332466)

The compound results in increased activity of protein:
- Casp8, Casp9 (PMID 23458715)

The compound results in decreased methylation of promoter:
- SRC2 (PMID 39933604)

Interactions in context:
- [bisphenol A co-treated with bisphenol F co-treated with the compound] results in decreased expression of 1700001K19RIKL mRNA (PMID 36041667)
- [bisphenol A co-treated with bisphenol F co-treated with the compound] results in decreased expression of AADACL4FM2 mRNA (PMID 36041667)
- [bisphenol A co-treated with bisphenol F co-treated with the compound] results in decreased expression of AARSD1 mRNA (PMID 36041667)
- [bisphenol A co-treated with bisphenol F co-treated with the compound] results in decreased expression of AATK mRNA (PMID 36041667)
- [bisphenol A co-treated with bisphenol F co-treated with the compound] results in decreased expression of ABCB8 mRNA (PMID 36041667)
- [bisphenol A co-treated with bisphenol F co-treated with the compound] results in decreased expression of ABCB9 mRNA (PMID 36041667)
- [bisphenol A co-treated with bisphenol F co-treated with the compound] results in decreased expression of ABHD11 mRNA (PMID 36041667)
- [bisphenol A co-treated with bisphenol F co-treated with the compound] results in increased expression of ABHD16A mRNA (PMID 36041667)
- [bisphenol A co-treated with bisphenol F co-treated with the compound] results in decreased expression of ABHD17A mRNA (PMID 36041667)
- [bisphenol A co-treated with bisphenol F co-treated with the compound] results in increased expression of ABHD17B mRNA (PMID 36041667)
- [bisphenol A co-treated with bisphenol F co-treated with the compound] results in increased expression of ABI1 mRNA (PMID 36041667)
- [bisphenol A co-treated with bisphenol F co-treated with the compound] results in increased expression of ACAA1A mRNA (PMID 36041667)
- [bisphenol A co-treated with bisphenol F co-treated with the compound] results in increased expression of ACAP3 mRNA (PMID 36041667)
- [bisphenol A co-treated with bisphenol F co-treated with the compound] results in decreased expression of ACBD4 mRNA (PMID 36041667)
- [bisphenol A co-treated with bisphenol F co-treated with the compound] results in increased expression of ACD mRNA (PMID 36041667)
- [bisphenol F co-treated with the compound co-treated with bisphenol B] promotes the reaction [NG-Nitroarginine Methyl Ester results in increased activity of ACHE protein] (PMID 39577800)
- [bisphenol F co-treated with the compound co-treated with bisphenol B] results in increased activity of ACHE protein (PMID 39577800)
- NG-Nitroarginine Methyl Ester promotes the reaction [[bisphenol F co-treated with the compound co-treated with bisphenol B] results in increased activity of ACHE protein] (PMID 39577800)
- thymoquinone inhibits the reaction [[bisphenol F co-treated with the compound co-treated with bisphenol B] promotes the reaction [NG-Nitroarginine Methyl Ester results in increased activity of ACHE protein]] (PMID 39577800)
- thymoquinone inhibits the reaction [[bisphenol F co-treated with the compound co-treated with bisphenol B] results in increased activity of ACHE protein] (PMID 39577800)
- thymoquinone inhibits the reaction [NG-Nitroarginine Methyl Ester promotes the reaction [[bisphenol F co-treated with the compound co-treated with bisphenol B] results in increased activity of ACHE protein]] (PMID 39577800)
- [bisphenol A co-treated with bisphenol F co-treated with the compound] results in decreased expression of ACOT1 mRNA (PMID 36041667)
- [bisphenol A co-treated with bisphenol F co-treated with the compound] results in increased expression of ACOT4 mRNA (PMID 36041667)
- [bisphenol A co-treated with bisphenol F co-treated with the compound] results in increased expression of ACSF3 mRNA (PMID 36041667)
- [bisphenol A co-treated with bisphenol F co-treated with the compound] results in increased expression of ACSM5 mRNA (PMID 36041667)
- [bisphenol A co-treated with bisphenol F co-treated with the compound] results in decreased expression of ACTA2 mRNA (PMID 36041667)
- [bisphenol A co-treated with bisphenol F co-treated with the compound] results in decreased expression of ACTN4 mRNA (PMID 36041667)
- [bisphenol A co-treated with bisphenol F co-treated with the compound] results in increased expression of ACTR3B mRNA (PMID 36041667)
- [bisphenol F co-treated with the compound co-treated with bisphenol B co-treated with NG-Nitroarginine Methyl Ester] results in increased activity of ADA protein (PMID 39577800)
- [bisphenol F co-treated with the compound co-treated with bisphenol B] promotes the reaction [NG-Nitroarginine Methyl Ester results in increased activity of ADA protein] (PMID 39577800)
- [bisphenol F co-treated with the compound co-treated with bisphenol B] results in increased activity of ADA protein (PMID 39577800)
- thymoquinone inhibits the reaction [[bisphenol F co-treated with the compound co-treated with bisphenol B co-treated with NG-Nitroarginine Methyl Ester] results in increased activity of ADA protein] (PMID 39577800)
- thymoquinone inhibits the reaction [[bisphenol F co-treated with the compound co-treated with bisphenol B] promotes the reaction [NG-Nitroarginine Methyl Ester results in increased activity of ADA protein]] (PMID 39577800)
- thymoquinone inhibits the reaction [[bisphenol F co-treated with the compound co-treated with bisphenol B] results in increased activity of ADA protein] (PMID 39577800)
- [bisphenol A co-treated with bisphenol F co-treated with the compound] results in decreased expression of ADAM11 mRNA (PMID 36041667)
- [bisphenol A co-treated with bisphenol F co-treated with the compound] results in decreased expression of ADAM15 mRNA (PMID 36041667)
- [bisphenol A co-treated with bisphenol F co-treated with the compound] results in decreased expression of ADAP1 mRNA (PMID 36041667)
- [bisphenol A co-treated with bisphenol F co-treated with the compound] results in decreased expression of ADAT1 mRNA (PMID 36041667)
- [bisphenol A co-treated with bisphenol F co-treated with the compound] results in increased expression of ADCY9 mRNA (PMID 36041667)
- [bisphenol A co-treated with bisphenol F co-treated with the compound] results in decreased expression of ADD2 mRNA (PMID 36041667)
- [bisphenol A co-treated with bisphenol F co-treated with the compound] results in decreased expression of ADGRB2 mRNA (PMID 36041667)
- [bisphenol A co-treated with bisphenol F co-treated with the compound] results in decreased expression of ADGRL1 mRNA (PMID 36041667)
- [bisphenol A co-treated with bisphenol F co-treated with the compound] results in increased expression of ADGRL3 mRNA (PMID 36041667)
- [bisphenol A co-treated with bisphenol F co-treated with the compound] results in decreased expression of ADIPOQ mRNA (PMID 36041667)
- [bisphenol A co-treated with bisphenol F co-treated with the compound] results in increased expression of ADPRH mRNA (PMID 36041667)
- [bisphenol A co-treated with bisphenol F co-treated with the compound] results in decreased expression of ADRA1B mRNA (PMID 36041667)
- [bisphenol A co-treated with bisphenol F co-treated with the compound] results in increased expression of ADRA2C mRNA (PMID 36041667)
- [bisphenol A co-treated with bisphenol F co-treated with the compound] results in decreased expression of AFMID mRNA (PMID 36041667)
- [bisphenol A co-treated with bisphenol F co-treated with the compound] results in decreased expression of AGL mRNA (PMID 36041667)
- [bisphenol A co-treated with bisphenol F co-treated with the compound] results in increased expression of AGO1 mRNA (PMID 36041667)
- [bisphenol A co-treated with bisphenol F co-treated with the compound] results in decreased expression of AGPAT1 mRNA (PMID 36041667)
- [bisphenol A co-treated with bisphenol F co-treated with the compound] results in decreased expression of AGPAT4 mRNA (PMID 36041667)
- [bisphenol A co-treated with bisphenol F co-treated with the compound] results in decreased expression of AHI1 mRNA (PMID 36041667)
- [bisphenol A co-treated with bisphenol F co-treated with the compound] results in decreased expression of AKAP17A mRNA (PMID 36041667)
- [bisphenol A co-treated with bisphenol F co-treated with the compound] results in decreased expression of AKAP8L mRNA (PMID 36041667)
- [bisphenol A co-treated with bisphenol F co-treated with the compound] results in increased expression of AKR1D1 mRNA (PMID 36041667)
- [bisphenol A co-treated with bisphenol F co-treated with the compound] results in increased expression of AKT1 mRNA (PMID 36041667)
- [bisphenol A co-treated with bisphenol F co-treated with the compound] results in decreased expression of AKT1S1 mRNA (PMID 36041667)
- [bisphenol A co-treated with bisphenol F co-treated with the compound] results in decreased expression of ALAS1 mRNA (PMID 36041667)
- [bisphenol A co-treated with bisphenol F co-treated with the compound] results in increased expression of ALCAM mRNA (PMID 36041667)
- [bisphenol A co-treated with bisphenol F co-treated with the compound] results in increased expression of ALDH1L1 mRNA (PMID 36041667)
- [bisphenol A co-treated with bisphenol F co-treated with the compound] results in increased expression of ALG2 mRNA (PMID 36041667)
- [bisphenol A co-treated with bisphenol F co-treated with the compound] results in decreased expression of ALKBH2 mRNA (PMID 36041667)
- [bisphenol A co-treated with bisphenol F co-treated with the compound] results in decreased expression of ALKBH7 mRNA (PMID 36041667)
- [bisphenol A co-treated with bisphenol F co-treated with the compound] results in decreased expression of AMPD2 mRNA (PMID 36041667)
- [bisphenol A co-treated with bisphenol F co-treated with the compound] results in increased expression of ANAPC13 mRNA (PMID 36041667)
- [bisphenol A co-treated with bisphenol F co-treated with the compound] results in increased expression of ANAPC15 mRNA (PMID 36041667)
- [bisphenol A co-treated with bisphenol F co-treated with the compound] results in decreased expression of ANAPC7 mRNA (PMID 36041667)
- [bisphenol A co-treated with bisphenol F co-treated with the compound] results in increased expression of ANGEL2 mRNA (PMID 36041667)
- [bisphenol A co-treated with bisphenol F co-treated with the compound] results in increased expression of ANGPTL6 mRNA (PMID 36041667)
- [bisphenol A co-treated with bisphenol F co-treated with the compound] results in decreased expression of AOX1 mRNA (PMID 36041667)
- [bisphenol A co-treated with bisphenol F co-treated with the compound] results in decreased expression of AP1S1 mRNA (PMID 36041667)
- [bisphenol A co-treated with bisphenol F co-treated with the compound] results in decreased expression of AP2B1 mRNA (PMID 36041667)
- [bisphenol A co-treated with bisphenol F co-treated with the compound] results in decreased expression of AP2S1 mRNA (PMID 36041667)
- [bisphenol A co-treated with bisphenol F co-treated with the compound] results in increased expression of AP3B2 mRNA (PMID 36041667)
- [bisphenol A co-treated with bisphenol F co-treated with the compound] results in decreased expression of AP5B1 mRNA (PMID 36041667)
- [bisphenol A co-treated with bisphenol F co-treated with the compound] results in increased expression of APBB3 mRNA (PMID 36041667)
- [bisphenol A co-treated with bisphenol F co-treated with the compound] results in increased expression of APC2 mRNA (PMID 36041667)
- [bisphenol A co-treated with bisphenol F co-treated with the compound] results in decreased expression of APH1A mRNA (PMID 36041667)
- [bisphenol A co-treated with bisphenol F co-treated with the compound] results in increased expression of API5 mRNA (PMID 36041667)
- [bisphenol A co-treated with bisphenol F co-treated with the compound] results in decreased expression of APLNR mRNA (PMID 36041667)
- [bisphenol A co-treated with bisphenol F co-treated with the compound] results in increased expression of APLP1 mRNA (PMID 36041667)
- [bisphenol A co-treated with bisphenol F co-treated with the compound] results in increased expression of APLP2 mRNA (PMID 36041667)
- [bisphenol A co-treated with bisphenol F co-treated with the compound] results in increased expression of APOD mRNA (PMID 36041667)
- [bisphenol A co-treated with bisphenol F co-treated with the compound] results in increased expression of APOE mRNA (PMID 36041667)
- [bisphenol A co-treated with bisphenol F co-treated with the compound] results in increased expression of APOO mRNA (PMID 36041667)
- [bisphenol A co-treated with bisphenol F co-treated with the compound] results in decreased expression of APP mRNA (PMID 36041667)
- [bisphenol A co-treated with bisphenol F co-treated with the compound] results in decreased expression of APPL1 mRNA (PMID 36041667)
- [bisphenol A co-treated with bisphenol F co-treated with the compound] results in increased expression of APRT mRNA (PMID 36041667)
- [bisphenol A co-treated with bisphenol F co-treated with the compound] results in increased expression of AQP4 mRNA (PMID 36041667)
- [the compound co-treated with diethyl phthalate] results in increased expression of AR mRNA (PMID 35900689)
- morin inhibits the reaction [[the compound co-treated with diethyl phthalate] results in increased expression of AR mRNA] (PMID 35900689)
- [bisphenol A co-treated with bisphenol F co-treated with the compound] results in decreased expression of ARC mRNA (PMID 36041667)
- [bisphenol A co-treated with bisphenol F co-treated with the compound] results in increased expression of ARF3 mRNA (PMID 36041667)
- [bisphenol A co-treated with bisphenol F co-treated with the compound] results in decreased expression of ARF5 mRNA (PMID 36041667)
- [bisphenol A co-treated with bisphenol F co-treated with the compound] results in decreased expression of ARG2 mRNA (PMID 36041667)
- [bisphenol A co-treated with bisphenol F co-treated with the compound] results in decreased expression of ARGLU1 mRNA (PMID 36041667)
- [bisphenol A co-treated with bisphenol F co-treated with the compound] results in decreased expression of ARHGAP19 mRNA (PMID 36041667)
- [bisphenol A co-treated with bisphenol F co-treated with the compound] results in decreased expression of ARHGDIA mRNA (PMID 36041667)
- [bisphenol A co-treated with bisphenol F co-treated with the compound] results in decreased expression of ARHGEF3 mRNA (PMID 36041667)
- [bisphenol A co-treated with bisphenol F co-treated with the compound] results in increased expression of ARID1A mRNA (PMID 36041667)
- [bisphenol A co-treated with bisphenol F co-treated with the compound] results in increased expression of ARID1B mRNA (PMID 36041667)
- [bisphenol A co-treated with bisphenol F co-treated with the compound] results in decreased expression of ARIH2 mRNA (PMID 36041667)
- [bisphenol A co-treated with bisphenol F co-treated with the compound] results in increased expression of ARL8B mRNA (PMID 36041667)
- [bisphenol A co-treated with bisphenol F co-treated with the compound] results in increased expression of ARMC8 mRNA (PMID 36041667)
- [bisphenol A co-treated with bisphenol F co-treated with the compound] results in decreased expression of ARMC9 mRNA (PMID 36041667)
- [bisphenol A co-treated with bisphenol F co-treated with the compound] results in increased expression of ARNT mRNA (PMID 36041667)
- [bisphenol A co-treated with bisphenol F co-treated with the compound] results in decreased expression of ARPC3 mRNA (PMID 36041667)
- [bisphenol A co-treated with bisphenol F co-treated with the compound] results in decreased expression of ARPC4 mRNA (PMID 36041667)
- [bisphenol A co-treated with bisphenol F co-treated with the compound] results in decreased expression of ASB16 mRNA (PMID 36041667)
- [bisphenol A co-treated with bisphenol F co-treated with the compound] results in decreased expression of ASMTL mRNA (PMID 36041667)
- [bisphenol A co-treated with bisphenol F co-treated with the compound] results in increased expression of ASPHD2 mRNA (PMID 36041667)
- [bisphenol A co-treated with bisphenol F co-treated with the compound] results in decreased expression of ATG4D mRNA (PMID 36041667)
- [bisphenol A co-treated with bisphenol F co-treated with the compound] results in decreased expression of ATP1A1 mRNA (PMID 36041667)
- [bisphenol A co-treated with bisphenol F co-treated with the compound] results in decreased expression of ATP1A3 mRNA (PMID 36041667)
- [bisphenol A co-treated with bisphenol F co-treated with the compound] results in increased expression of ATP1B1 mRNA (PMID 36041667)
- [bisphenol A co-treated with bisphenol F co-treated with the compound] results in increased expression of ATP5F1A mRNA (PMID 36041667)
- [bisphenol A co-treated with bisphenol F co-treated with the compound] results in increased expression of ATP5ME mRNA (PMID 36041667)
- [bisphenol A co-treated with bisphenol F co-treated with the compound] results in decreased expression of ATP6AP1 mRNA (PMID 36041667)
- [bisphenol A co-treated with bisphenol F co-treated with the compound] results in increased expression of ATP6V0A1 mRNA (PMID 36041667)
- [bisphenol A co-treated with bisphenol F co-treated with the compound] results in decreased expression of ATP6V1B1 mRNA (PMID 36041667)
- [bisphenol A co-treated with bisphenol F co-treated with the compound] results in decreased expression of ATP6V1B2 mRNA (PMID 36041667)
- [bisphenol A co-treated with bisphenol F co-treated with the compound] results in decreased expression of ATP6V1D mRNA (PMID 36041667)
- [bisphenol A co-treated with bisphenol F co-treated with the compound] results in decreased expression of ATP6V1H mRNA (PMID 36041667)
- [bisphenol A co-treated with bisphenol F co-treated with the compound] results in decreased expression of ATP8 mRNA (PMID 36041667)
- [bisphenol A co-treated with bisphenol F co-treated with the compound] results in increased expression of ATPSCKMT mRNA (PMID 36041667)
- [bisphenol A co-treated with bisphenol F co-treated with the compound] results in decreased expression of ATXN1 mRNA (PMID 36041667)
- [bisphenol A co-treated with bisphenol F co-treated with the compound] results in increased expression of ATXN10 mRNA (PMID 36041667)
- [bisphenol A co-treated with bisphenol F co-treated with the compound] results in decreased expression of ATXN2L mRNA (PMID 36041667)
- [bisphenol A co-treated with bisphenol F co-treated with the compound] results in decreased expression of AUP1 mRNA (PMID 36041667)
- [bisphenol A co-treated with bisphenol F co-treated with the compound] results in increased expression of AURKA mRNA (PMID 36041667)
- [bisphenol A co-treated with bisphenol F co-treated with the compound] results in decreased expression of B3GNT2 mRNA (PMID 36041667)
- [bisphenol A co-treated with bisphenol F co-treated with the compound] results in increased expression of B3GNT5 mRNA (PMID 36041667)
- [bisphenol A co-treated with bisphenol F co-treated with the compound] results in decreased expression of B4GALT2 mRNA (PMID 36041667)
- [bisphenol A co-treated with bisphenol F co-treated with the compound] results in decreased expression of B9D1 mRNA (PMID 36041667)
- [bisphenol A co-treated with bisphenol F co-treated with the compound] results in decreased expression of BABAM1 mRNA (PMID 36041667)
- [bisphenol A co-treated with bisphenol F co-treated with the compound] results in increased expression of BABAM2 mRNA (PMID 36041667)
- [bisphenol A co-treated with bisphenol F co-treated with the compound] results in increased expression of BACE1 mRNA (PMID 36041667)
- [bisphenol A co-treated with bisphenol F co-treated with the compound] results in decreased expression of BAG6 mRNA (PMID 36041667)
- [bisphenol A co-treated with bisphenol F co-treated with the compound] results in increased expression of BAIAP3 mRNA (PMID 36041667)
- [bisphenol A co-treated with bisphenol F co-treated with the compound] results in increased expression of BANP mRNA (PMID 36041667)
- [bisphenol A co-treated with bisphenol F co-treated with the compound] results in decreased expression of BAX mRNA (PMID 36041667)
- [the compound co-treated with diethyl phthalate] results in increased expression of BAX mRNA (PMID 35900689)
- morin inhibits the reaction [[the compound co-treated with diethyl phthalate] results in increased expression of BAX mRNA] (PMID 35900689)
- [bisphenol A co-treated with bisphenol F co-treated with the compound] results in decreased expression of BAZ2A mRNA (PMID 36041667)
- [bisphenol A co-treated with bisphenol F co-treated with the compound] results in increased expression of BCAN mRNA (PMID 36041667)
- [bisphenol A co-treated with bisphenol F co-treated with the compound] results in decreased expression of BCAR1 mRNA (PMID 36041667)
- [bisphenol A co-treated with bisphenol F co-treated with the compound] results in decreased expression of BCKDHA mRNA (PMID 36041667)
- [bisphenol B co-treated with bisphenol F co-treated with the compound co-treated with NG-Nitroarginine Methyl Ester] results in decreased expression of BCL2 mRNA (PMID 39577800)
- [bisphenol B co-treated with bisphenol F co-treated with the compound] results in decreased expression of BCL2 mRNA (PMID 39577800)
- thymoquinone inhibits the reaction [[bisphenol B co-treated with bisphenol F co-treated with the compound co-treated with NG-Nitroarginine Methyl Ester] results in decreased expression of BCL2 mRNA] (PMID 39577800)
- thymoquinone inhibits the reaction [[bisphenol B co-treated with bisphenol F co-treated with the compound] results in decreased expression of BCL2 mRNA] (PMID 39577800)
- [bisphenol A co-treated with bisphenol F co-treated with the compound] results in decreased expression of BCL7B mRNA (PMID 36041667)
- [bisphenol A co-treated with bisphenol F co-treated with the compound] results in decreased expression of BCO1 mRNA (PMID 36041667)
- [bisphenol A co-treated with bisphenol F co-treated with the compound] results in increased expression of BCO2 mRNA (PMID 36041667)
- [bisphenol A co-treated with bisphenol F co-treated with the compound] results in decreased expression of BECN1 mRNA (PMID 36041667)
- [bisphenol A co-treated with bisphenol F co-treated with the compound] results in decreased expression of BEGAIN mRNA (PMID 36041667)
- [bisphenol A co-treated with bisphenol F co-treated with the compound] results in increased expression of BEX3 mRNA (PMID 36041667)
- [bisphenol A co-treated with bisphenol F co-treated with the compound] results in decreased expression of BICDL2 mRNA (PMID 36041667)
- [bisphenol A co-treated with bisphenol F co-treated with the compound] results in decreased expression of BIN1 mRNA (PMID 36041667)
- [bisphenol A co-treated with bisphenol F co-treated with the compound] results in decreased expression of BIRC2 mRNA (PMID 36041667)
- [bisphenol A co-treated with bisphenol F co-treated with the compound] results in decreased expression of BLCAP mRNA (PMID 36041667)
- [bisphenol A co-treated with bisphenol F co-treated with the compound] results in increased expression of BMYC mRNA (PMID 36041667)
- [bisphenol A co-treated with bisphenol F co-treated with the compound] results in decreased expression of BNC1 mRNA (PMID 36041667)
- [bisphenol A co-treated with bisphenol F co-treated with the compound] results in decreased expression of BOLA1 mRNA (PMID 36041667)
- [bisphenol A co-treated with bisphenol F co-treated with the compound] results in increased expression of BOLA3 mRNA (PMID 36041667)
- [bisphenol A co-treated with bisphenol F co-treated with the compound] results in increased expression of BPNT2 mRNA (PMID 36041667)
- [bisphenol A co-treated with bisphenol F co-treated with the compound] results in decreased expression of BRD1 mRNA (PMID 36041667)
- [bisphenol A co-treated with bisphenol F co-treated with the compound] results in decreased expression of BRD3 mRNA (PMID 36041667)
- [bisphenol A co-treated with bisphenol F co-treated with the compound] results in decreased expression of BRINP1 mRNA (PMID 36041667)
- [bisphenol A co-treated with bisphenol F co-treated with the compound] results in decreased expression of BRIP1 mRNA (PMID 36041667)
- [bisphenol A co-treated with bisphenol F co-treated with the compound] results in increased expression of BSCL2 mRNA (PMID 36041667)
- [bisphenol A co-treated with bisphenol F co-treated with the compound] results in decreased expression of BSG mRNA (PMID 36041667)
- [bisphenol A co-treated with bisphenol F co-treated with the compound] results in decreased expression of BTAF1 mRNA (PMID 36041667)
- [bisphenol A co-treated with bisphenol F co-treated with the compound] results in increased expression of BTD mRNA (PMID 36041667)
- [bisphenol A co-treated with bisphenol F co-treated with the compound] results in increased expression of BTF3 mRNA (PMID 36041667)
- [bisphenol A co-treated with bisphenol F co-treated with the compound] results in increased expression of BTG1 mRNA (PMID 36041667)
- [bisphenol A co-treated with bisphenol F co-treated with the compound] results in increased expression of BUD31 mRNA (PMID 36041667)
- [bisphenol A co-treated with bisphenol F co-treated with the compound] results in decreased expression of C10H5ORF15 mRNA (PMID 36041667)
- [bisphenol A co-treated with bisphenol F co-treated with the compound] results in decreased expression of C13H1ORF53 mRNA (PMID 36041667)
- [bisphenol A co-treated with bisphenol F co-treated with the compound] results in decreased expression of C1H11ORF16 mRNA (PMID 36041667)
- [bisphenol A co-treated with bisphenol F co-treated with the compound] results in increased expression of C1H11ORF58 mRNA (PMID 36041667)
- [bisphenol A co-treated with bisphenol F co-treated with the compound] results in decreased expression of C1H15ORF40 mRNA (PMID 36041667)
- [bisphenol A co-treated with bisphenol F co-treated with the compound] results in decreased expression of C1H19ORF81 mRNA (PMID 36041667)
- [bisphenol A co-treated with bisphenol F co-treated with the compound] results in decreased expression of C1QL1 mRNA (PMID 36041667)
- [bisphenol A co-treated with bisphenol F co-treated with the compound] results in decreased expression of C20H21ORF58 mRNA (PMID 36041667)
- [bisphenol A co-treated with bisphenol F co-treated with the compound] results in decreased expression of C2CD2L mRNA (PMID 36041667)
- [bisphenol A co-treated with bisphenol F co-treated with the compound] results in decreased expression of C2H4ORF46 mRNA (PMID 36041667)
- [bisphenol A co-treated with bisphenol F co-treated with the compound] results in decreased expression of C3H11ORF96 mRNA (PMID 36041667)
- [bisphenol A co-treated with bisphenol F co-treated with the compound] results in decreased expression of C5H1ORF216 mRNA (PMID 36041667)
- [bisphenol A co-treated with bisphenol F co-treated with the compound] results in increased expression of C8H15ORF61 mRNA (PMID 36041667)
- [bisphenol A co-treated with bisphenol F co-treated with the compound] results in increased expression of C9 mRNA (PMID 36041667)
- [bisphenol A co-treated with bisphenol F co-treated with the compound] results in decreased expression of CABIN1 mRNA (PMID 36041667)
- [bisphenol A co-treated with bisphenol F co-treated with the compound] results in decreased expression of CABP1 mRNA (PMID 36041667)
- [bisphenol A co-treated with bisphenol F co-treated with the compound] results in decreased expression of CACNA1B mRNA (PMID 36041667)
- [bisphenol A co-treated with bisphenol F co-treated with the compound] results in increased expression of CALY mRNA (PMID 36041667)
- [bisphenol A co-treated with bisphenol F co-treated with the compound] results in decreased expression of CAMK1 mRNA (PMID 36041667)
- [bisphenol A co-treated with bisphenol F co-treated with the compound] results in increased expression of CAMKV mRNA (PMID 36041667)
- [bisphenol A co-treated with bisphenol F co-treated with the compound] results in decreased expression of CAMTA2 mRNA (PMID 36041667)
- [bisphenol A co-treated with bisphenol F co-treated with the compound] results in decreased expression of CAPN10 mRNA (PMID 36041667)
- [bisphenol A co-treated with bisphenol F co-treated with the compound] results in decreased expression of CAPZB mRNA (PMID 36041667)
- [bisphenol A co-treated with bisphenol F co-treated with the compound] results in decreased expression of CAR11 mRNA (PMID 36041667)
- [bisphenol A co-treated with bisphenol F co-treated with the compound] results in decreased expression of CAR5A mRNA (PMID 36041667)
- [bisphenol A co-treated with bisphenol F co-treated with the compound] results in decreased expression of CARMIL3 mRNA (PMID 36041667)
- [the compound co-treated with diethyl phthalate] results in decreased activity of CAT protein (PMID 35900689)

Compound: bisphenol S (MeSH C543008)
